Relations of Homo sapiens KIR3DL1 in Comparative Toxicogenomics Database, through Pathway Commons
Pathway Commons computed the links between genes from records about chemicals. Many just mean that two genes share a chemical or a treatment in the cited papers.

KIR3DL1 is affected by 5-azacytidine [PMID 18945643, 19394699]; Arsenic [PMID 18414638]; CGP 52608 [PMID 28238834]; Zinc deficiency [PMID 18356318]; benzo[a]pyrene [PMID 27901495]; formaldehyde [PMID 27905399]; valproic acid [PMID 29154799].
KIR3DL1 is in a complex with RORA.